MNXR192105: sphingomyelin phosphodiesterase

Reaction: an N-acylsphingosine (MNXM1105909) + phosphocholine (MNXM229) = an N-acyl-sphingosylphosphorylcholine (MNXM1107930) + H2O (WATER)
Not balanced or not checked.
Compounds:
- an N-acylsphingosine (MNXM1105909; metacycM:N-Acylsphingosine), C19H36NO3*, charge 0, SMILES [*]C(=O)N[C@@H](CO)[C@H](O)/C=C/CCCCCCCCCCCCC
- phosphocholine (MNXM229; chebi:295975), C5H13NO4P, charge -1, SMILES C[N+](C)(C)CCOP(=O)([O-])[O-]
- an N-acyl-sphingosylphosphorylcholine (MNXM1107930; metacycM:N-acyl-sphingosylphosphorylcholine), C24H48N2O6P*, charge 0, SMILES [*]C(=O)N[C@@H](COP(=O)([O-])OCC[N+](C)(C)C)[C@H](O)/C=C/CCCCCCCCCCCCC
- H2O (WATER; mnx:WATER), H2O, charge 0, SMILES [H]O[H]
EC numbers: 3.1.4.12 (sphingomyelin phosphodiesterase)

The same reaction in each source database:
- MetaCyc RXN-15212: an N-acyl-sphingosylphosphorylcholine + H2O => an N-acylsphingosine + phosphocholine + H+
